Cladribine Action Pathway (SMP0126490, PW128089)

Organism: Homo sapiens
Category: Metabolite Pathway / Drug Action

Summary
Cladribine is an antineoplastic agent with immunosuppressive effects (antimetabolite). It is used in the treatment of active hairy cell leukemia and relapsing forms of Multiple sclerosis (MS). This drug is mostly used with patients who did not respond to alternative MS drugs. It is also used as an alternative drug for the treatment of chronic lymphocytic leukemia (CLL), low-grade non-Hodgkin's lymphoma, and cutaneous T-cell lymphoma. This molecule is a synthetic purine nucleoside, it is structurally close to deoxyadenosine. The only difference is that cladribine has a chlorine atom at position 2 of the purine ring, this makes the drug resistant to the enzymatic degradation by adenosine deaminase. Due to this resistance, this molecule has the ability to prolong its cytotoxicity. The complete mechanism of action of cladribine is still unclear, it is thought that it is phosphorylated to nucleotidecladribine triphosphate and this metabolite is incorporated into the DNA of T and B cells. This results in DNA strand breakage and inhibition of the DNA synthesis and/or repair. This drug has cytotoxic effects on resting as well as proliferating lymphocytes, which differentiates it from all the other antimetabolite drugs. The drug causes the lymphocytes to stay and accumulate in the G1/S phase. This suggests that the cell cytotoxicity is caused during critical events to enter the S phase. An overdose of this drug would result in irreversible neurologic toxicity (paraparesis/quadriparesis), acute nephrotoxicity, and severe bone marrow suppression resulting in neutropenia, anemia and thrombocytopenia. This drug is administered as an intravenous solution or as an oral tablet.

Proteins
Ribonucleoside-diphosphate reductase subunit M2 (RRM2, P31350); Ribonucleoside-diphosphate reductase subunit M2 B (RRM2B, Q7LG56); Equilibrative nucleoside transporter 1 (SLC29A1, Q99808); Sodium/nucleoside cotransporter 2 (SLC28A2, O43868); Equilibrative nucleoside transporter 2 (SLC29A2, Q14542)

Compounds and other labels in the diagram
Activation; Adenosine; Adenosine diphosphate; an oxidized thioredoxin; Apoptosis; Cladribine; Deoxyadenosine; diphosphate; Inhibition; reduced thioredoxin; Sodium; Triphosphate; Water

References
PMID 29126136, PMID 20689698, PMID 20634380, PMID 19715446, PMID 19576186, PMID 8986748, PMID 10755314, PMID 12384580, PMID 9435697, PMID 10087507, PMID 14702039, PMID 7639753, PMID 9396714